MNXR132473: reaction in the MetaNetX namespace

Reaction: Receptor-ligand complex (MNXM162321) = Vasotocin VT1 receptor (MNXM163003) + Isotocin (MNXM168033)
Not balanced or not checked.

The same reaction in each source database:
- SABIO-RK 13932: Vasotocin VT1 receptor + Isotocin = Receptor-ligand complex
